EC 3.4.11.9, Xaa-Pro aminopeptidase (SABIO-RK enzyme)
Other names: proline aminopeptidase; aminopeptidase P; aminoacylproline aminopeptidase; X-Pro aminopeptidase
Class: Hydrolases > Acting on peptide bonds (peptide hydrolases) > Aminopeptidases

Reactions measured:
- H2O + Bradykinin <-> L-Arginine + des-Arg9-bradykinin
- H2O + Bradykinin <-> Arg-Pro + Pro-Gly-Phe-Ser-Pro-Phe-Arg
- H2O + Substance P <-> Arg-Pro + Lys-Pro-Gln-Gln-Phe-Phe-Gly-Leu-Met-NH2
- H2O + Arg-Pro-Pro <-> L-Proline + Arg-Pro
- H2O + Lys(2,4-dinitrophenyl)-Pro-Pro-NH-CH2-CH2-NH-2-aminobenzoyl dihydrochloride <-> Pro-Pro-NH-CH2-CH2-NH-2-aminobenzoyl dihydrochloride + Dinitrophenyl-lysine
- H2O + Bradykinin <-> L-Arginine + des-Arg1-bradykinin
- H2O + Met-Pro-Ala <-> Methionine + Pro-Ala
- H2O + Leu-Pro-Ala <-> Leucine + Pro-Ala
- H2O + Phe-Pro-Ala <-> Phenylalanine + Pro-Ala
- H2O + Tyr-Pro-Ala <-> Tyrosine + Pro-Ala
- H2O + Tyr-Ser-Ser <-> Tyrosine + Ser-Ser
- H2O + Tyr-Ala-Ala <-> Tyrosine + Ala-Ala
- H2O + Tyr-Ser-Ser-Ala-Ala-Ala-Ala <-> Tyrosine + Ser-Ser-Ala-Ala-Ala-Ala
- H2O + Met-Ala-Ala <-> Methionine + Ala-Ala